NADH dehydrogenase [ubiquinone] iron-sulfur protein 8, mitochondrial (gene NDUFS8, UniProt P42028, BMDBP00345)

Organism: Bos taurus
Type: enzyme
EC: 7.1.1.2
General function: Energy production and conversion
Specific function: Core subunit of the mitochondrial membrane respiratory chain NADH dehydrogenase (Complex I) that is believed to belong to the minimal assembly required for catalysis. Complex I functions in the transfer of electrons from NADH to the respiratory chain. The immediate electron acceptor for the enzyme is believed to be ubiquinone.

Associated metabolites
Iron; NAD; Ubiquinol; QH2; NADH; Ubiquinone; Ubiquinol-6